Protein: DUN1
Species: Saccharomyces cerevisiae S288C
Database: Gene Ontology annotations (SGD)
Regulator gene: S000002259, serine/threonine protein kinase DUN1

Targets (2):
- SML1 (S000004523), ribonucleotide reductase inhibiting protein SML1: target of protein kinase activity, direct assay, PMID 11904430
- SOD1 (S000003865), superoxide dismutase SOD1: target of protein serine/threonine kinase activity, direct assay, PMID 24647101; target of protein serine/threonine kinase activity, mutant phenotype, PMID 24647101
